Automatic matches of the figure's words to Homo sapiens gene names (unchecked): MYC, RAF1, CISH, BRAF, PIN1, ARAF, MAPK1, HRAS, MAP2K1, MAP2K2, MAPK3, FBXW7, NRAS, KRAS

Caption: A schematic diagram showing c-Myc phosphorylation and degradation in normal vs. cancer cells. (A) c-Myc degradation in normal cells. Step 1: In early G1 phase of the cell cycle, and in response to mitogenic stimulation, Ras is activated and phosphorylates Erk through the Raf/MEK/ERK signaling cascade. Phosphorylation activates Erk, which then phosphorylates c-Myc on Ser62. Step 2: As the cell cycle progresses, during the late G1 phase Ras signaling decreases and does not activate PI3K, which in turn does not inhibit GSK3β. Step 3: Active GSK3β phosphorylates pSer62-c-Myc on Thr58. Step 4: The doubly phosphorylated c-Myc is a substrate for the enzyme PIN1, which causes a conformational change in c-Myc from its cis to trans form. Step 5: The trans form of c-Myc is a substrate for PP2A, which dephosphorylates pSer62 to give Thr58 phosphorylated c-Myc. Step 6: The singly phosphorylated pThr58-c-Myc is a substrate for the ubiquitin ligase Fbw7. Step 7: Ubiquitination of c-Myc targets the protein for degradation through the proteasome. (B) c-Myc degradation in cancer cells. Step 1: Ras is overexpressed, and phosphorylates PI3K simultaneously with Erk phosphorylation and activation (step 2), which causes inhibition of GSK3β by phosphorylated PI3K. As a result, inactive GSK3β fails to phosphorylate c-Myc on Thr58 (step 3), which prevents the rest of the c-Myc degradation pathway (steps 4–7). Thus, c-Myc accumulates in cancer cells, enhancing cell growth. The schematic diagram is adapted from references 8, 11, and 13.
Paper: Macrocyclic peptides decrease c-Myc protein levels and reduce prostate cancer cell growth. Archana Mukhopadhyay, et al. Cancer Biol Ther. 2017;18(8):571-583. PMC5652972, F9
Pathway figure: c-Myc phosphorylation and degradation in normal vs. cancer cells
